A drug

Properties:
  Formula: Br. K
  Exact mass: 117.8820
  Mol weight: 119.00

Efficacy:
  Anticonvulsant, Sedative-hypnotic

Class:
  Neuropsychiatric agent
  DG03199  Antiepileptic agent

The drug described above: Potassium bromide (JP18/USP)
KEGG drug D01731

Classification:
  Therapeutic category of drugs in Japan > 1  Agents affecting nervous system and sensory organs > 11  Agents affecting central nervous system > 112  Hypnotics and sedatives, anxiolytics > 1126  Bromides
  Therapeutic category of drugs in Japan > 1  Agents affecting nervous system and sensory organs > 11  Agents affecting central nervous system > 113  Antiepileptics > 1139  Others
  Drug groups > Neuropsychiatric agent > DG03199  Antiepileptic agent
  Drug classes > Neuropsychiatric agent > DG03199  Antiepileptic agent
  Drugs listed in the Japanese Pharmacopoeia > Chemicals

Comment:
  Bromides
  Same as: C13198
  Therapeutic category: 1126 1139
  Product: D01731<JP>

Cross-references:
  CAS: 7758-02-3
  PubChem: 7848794
  NIKKAJI: J43.930D
